ABZ2 (SGD:S000004902)
GO-CAM causal activity model. Organism: Saccharomyces cerevisiae S288C.

Annotated activities:
- ABZ2 has 4-amino-4-deoxychorismate lyase activity [direct assay: PMID 17873082]
- ABZ2 acts in folic acid biosynthetic process [mutant phenotype: PMID 17873082]
Other statements:
- ABZ2 (located in cytoplasm) [high throughput direct assay: PMID 14562095]